A drug

[Properties]
- Formula: C19H15O4. Na
- Exact mass: 330.0868
- Mol weight: 330.31

[Efficacy]
- Anticoagulant, Vitamin K antagonist

[Targets]
- VKORC1
- NQO1

[Pathways of the targets]
- Ubiquinone and other terpenoid-quinone biosynthesis (hsa00130)

[Metabolism]
- Enzyme: CYP2C9

[Class]
- Blood modifier agent
- DG01950  Antithrombotic agent
- DG01708  Coumarin anticoagulant
- DG01760  Warfarin and analog
- Metabolizing enzyme substrate
- DG01642  CYP2C9 substrate

Name of this drug: Warfarin sodium (USP)
KEGG drug D00564
Also called: Coumadin (TN); Jantoven (TN)

[Products]
- JANTOVEN (Upsher-Smith Laboratories), WARFARIN SODIUM (A-S Medication Solutions), WARFARIN SODIUM (A-S Medication Solutions), WARFARIN SODIUM (A-S Medication Solutions), WARFARIN SODIUM (A-S Medication Solutions), WARFARIN SODIUM (A-S Medication Solutions), WARFARIN SODIUM (A-S Medication Solutions), WARFARIN SODIUM (A-S Medication Solutions), WARFARIN SODIUM (A-S Medication Solutions), WARFARIN SODIUM (American Health Packaging), WARFARIN SODIUM (American Health Packaging), WARFARIN SODIUM (Amneal Pharmaceuticals LLC), WARFARIN SODIUM (Aphena Pharma Solutions - Tennessee), WARFARIN SODIUM (Aphena Pharma Solutions - Tennessee), WARFARIN SODIUM (Aphena Pharma Solutions - Tennessee), WARFARIN SODIUM (Aphena Pharma Solutions - Tennessee), WARFARIN SODIUM (Aphena Pharma Solutions - Tennessee), WARFARIN SODIUM (Aphena Pharma Solutions - Tennessee), WARFARIN SODIUM (Bryant Ranch Prepack), WARFARIN SODIUM (Bryant Ranch Prepack), WARFARIN SODIUM (Bryant Ranch Prepack), WARFARIN SODIUM (Bryant Ranch Prepack), WARFARIN SODIUM (Bryant Ranch Prepack), WARFARIN SODIUM (Bryant Ranch Prepack), WARFARIN SODIUM (Bryant Ranch Prepack), WARFARIN SODIUM (Bryant Ranch Prepack), WARFARIN SODIUM (Bryant Ranch Prepack), WARFARIN SODIUM (Bryant Ranch Prepack), WARFARIN SODIUM (Bryant Ranch Prepack), WARFARIN SODIUM (Bryant Ranch Prepack), WARFARIN SODIUM (Bryant Ranch Prepack), WARFARIN SODIUM (Bryant Ranch Prepack), WARFARIN SODIUM (Cardinal Health 107), WARFARIN SODIUM (Cardinal Health 107), WARFARIN SODIUM (Coupler LLC), WARFARIN SODIUM (Coupler LLC), WARFARIN SODIUM (Coupler LLC), WARFARIN SODIUM (Coupler LLC), WARFARIN SODIUM (Coupler LLC), WARFARIN SODIUM (Coupler LLC), WARFARIN SODIUM (DIRECT RX), WARFARIN SODIUM (Direct_Rx), WARFARIN SODIUM (Exelan Pharmaceuticals), WARFARIN SODIUM (Golden State Medical Supply), WARFARIN SODIUM (Golden State Medical Supply), WARFARIN SODIUM (Northwind Health Company), WARFARIN SODIUM (Northwind Health Company), WARFARIN SODIUM (Northwind Health Company), WARFARIN SODIUM (PD-Rx Pharmaceuticals), WARFARIN SODIUM (Preferred Pharmaceuticals), WARFARIN SODIUM (Proficient Rx LP), WARFARIN SODIUM (Proficient Rx LP), WARFARIN SODIUM (REMEDYREPACK), WARFARIN SODIUM (REMEDYREPACK), WARFARIN SODIUM (REMEDYREPACK), WARFARIN SODIUM (REMEDYREPACK), WARFARIN SODIUM (REMEDYREPACK), WARFARIN SODIUM (REMEDYREPACK), WARFARIN SODIUM (REMEDYREPACK), WARFARIN SODIUM (REMEDYREPACK), WARFARIN SODIUM (REMEDYREPACK), WARFARIN SODIUM (REMEDYREPACK), WARFARIN SODIUM (REMEDYREPACK), WARFARIN SODIUM (REMEDYREPACK), WARFARIN SODIUM (REMEDYREPACK), WARFARIN SODIUM (REMEDYREPACK), WARFARIN SODIUM (REMEDYREPACK), WARFARIN SODIUM (REMEDYREPACK), WARFARIN SODIUM (REMEDYREPACK), WARFARIN SODIUM (REMEDYREPACK), WARFARIN SODIUM (REMEDYREPACK), WARFARIN SODIUM (REMEDYREPACK), WARFARIN SODIUM (REMEDYREPACK), WARFARIN SODIUM (REMEDYREPACK), WARFARIN SODIUM (REMEDYREPACK), WARFARIN SODIUM (REMEDYREPACK), WARFARIN SODIUM (Sun Pharmaceutical Industries), WARFARIN SODIUM (Teva Pharmaceuticals USA)

[Classification]
- Anatomical Therapeutic Chemical (ATC) classification > B BLOOD AND BLOOD FORMING ORGANS > B01 ANTITHROMBOTIC AGENTS > B01A ANTITHROMBOTIC AGENTS > B01AA Vitamin K antagonists > B01AA03 Warfarin
- USP drug classification > Blood Products and Modifiers > Anticoagulants > Vitamin K Antagonist > Warfarin
- Drug groups > Blood modifier agent > DG01950  Antithrombotic agent > DG01708  Coumarin anticoagulant > DG01760  Warfarin and analog > DG00149  Warfarin
- Drug groups > Metabolizing enzyme substrate > DG01642  CYP2C9 substrate > DG00149  Warfarin
- Target-based classification of drugs > Enzymes > Oxidoreductases (EC1) > NAD(P)H dehydrogenase > NQO1
- Target-based classification of drugs > Enzymes > Oxidoreductases (EC1) > Vitamin-K-epoxide reductase > VKORC1
- Drug metabolizing enzymes and transporters [br08309.html] > Drug metabolizing enzymes
- Pharmacogenomic biomarkers [br08341.html] > Polymorphisms and mutations affecting drug response

[Comment]
- Coumarin derivative
- ATC code: B01AA03
- Chemical structure group: DG00149
- Product (DG00149): D00564<US> D01280<JP>

[Cross-references]
- CAS: 129-06-6
- PubChem: 7847630
- ChEBI: 10034
- LigandBox: D00564
- J-GLOBAL: J5.420H
